Ortholog: dehydrogenase/reductase SDR family member 4-like protein 2
KEGG ortholog K11148
Symbol: DHRS4L2
EC: 1.1.-.-

[Reactions catalysed]
  9-cis-Retinol + NADP+ <=> 9-cis-Retinal + NADPH + H+ (R08383)

[Pathways]
  Retinol metabolism (map00830)
  Metabolic pathways (map01100)

[Genes in model organisms]
  Homo sapiens (human): DHRS4L2

[References]
  Gabrielli F and Tofanelli S. Molecular and functional evolution of human DHRS2 and DHRS4 duplicated genes. Gene 511:461-9 (2012) doi:10.1016/j.gene.2012.09.013
